MNXR108734: Phosphoribosylaminoimidazole synthase

Reaction: 5-amino-1-(5-phospho-beta-D-ribosyl)imidazole (MNXM1105983) + H(+) (MNXM1) + ADP (MNXM40333) + phosphate (MNXM9) = 2-formamido-N(1)-(5-O-phospho-beta-D-ribosyl)acetamidine (MNXM1363644) + ATP (MNXM3)
Mass and charge balanced.
EC numbers: 6.3.3.1 (phosphoribosylformylglycinamidine cyclo-ligase)

The same reaction in each source database:
- BiGG PRAIS (Phosphoribosylaminoimidazole synthase): ADP C10H12N5O10P2 + 5-amino-1-(5-phospho-D-ribosyl)imidazole + 2 H+ + Phosphate = ATP C10H12N5O13P3 + 2-(Formamido)-N1-(5-phospho-D-ribosyl)acetamidine
- BiGG PRAIS_1 (Phosphoribosylaminoimidazole synthetase): ADP C10H12N5O10P2 + 5-amino-1-(5-phospho-D-ribosyl)imidazole + H+ + Phosphate = ATP C10H12N5O13P3 + 2-(Formamido)-N1-(5-phospho-D-ribosyl)acetamidine
- BiGG PRFGCL (Phosphoribosylformylglycinamidine cyclo-ligase): ADP C10H12N5O10P2 + 5-amino-1-(5-phospho-D-ribosyl)imidazole + Phosphate = ATP C10H12N5O13P3 + 2-(Formamido)-N1-(5-phospho-D-ribosyl)acetamidine
- BiGG PRFGCLh (Phosphoribosylformylglycinamidine cyclo-ligase, chloroplast): ADP C10H12N5O10P2 + 5-amino-1-(5-phospho-D-ribosyl)imidazole + H+ + Phosphate = ATP C10H12N5O13P3 + 2-(Formamido)-N1-(5-phospho-D-ribosyl)acetamidine
- KEGG R04208 (2-(formamido)-N1-(5-phosphoribosyl)acetamidine cyclo-ligase (ADP-forming)): ATP + 2-(Formamido)-N1-(5'-phosphoribosyl)acetamidine <=> ADP + Orthophosphate + Aminoimidazole ribotide
- MetaCyc AIRS-RXN: ATP + 2-(formamido)-N1-(5-phospho-beta-D-ribosyl)acetamidine => H+ + ADP + phosphate + 5-amino-1-(5-phospho-beta-D-ribosyl)imidazole
- Rhea 23032: 2-formamido-N(1)-(5-O-phospho-beta-D-ribosyl)acetamidine + ATP = 5-amino-1-(5-phospho-beta-D-ribosyl)imidazole + ADP + phosphate + H(+)
- ModelSEED rxn02937 (2-(Formamido)-N1-(5-phosphoribosyl)acetamidine cyclo-ligase (ADP-forming); 2-(Formamido)-N1-(5-phosphoribosyl)acetamidine cyclo-ligase; 2-(formamido)-1-N-(5-phosphoribosyl)acetamidine cyclo-ligase (ADP-forming); 2-(formamido)-N1-(5-phosphoribosyl)acetamidine cyclo-ligase (ADP-forming); 5'-aminoimidazole ribonucleotide synthetase; AIR synthetase; Phosphoribosylformylglycinamidine cyclo-ligase; R04208; phosphoribosyl-aminoimidazole synthetase; phosphoribosylaminoimidazole synthase; phosphoribosylaminoimidazole synthetase; phosphoribosylaminoimidazolesynthase; phosphoribosylformylglycinamidine cyclo-ligase): ATP + 5'-Phosphoribosylformylglycinamidine = ADP + Phosphate + H+ + AIR
- ModelSEED rxn27693 (AIRS-RXN.d; 2-(Formamido)-N1-(5-phosphoribosyl)acetamidine cyclo-ligase; 2-(Formamido)-N1-(5-phosphoribosyl)acetamidine cyclo-ligase (ADP-forming); 2-(formamido)-1-N-(5-phosphoribosyl)acetamidine cyclo-ligase (ADP-forming); 2-(formamido)-N1-(5-phosphoribosyl)acetamidine cyclo-ligase (ADP-forming); 5'-aminoimidazole ribonucleotide synthetase; AIR synthetase; Phosphoribosylformylglycinamidine cyclo-ligase; phosphoribosyl-aminoimidazole synthetase; phosphoribosylaminoimidazole synthase; phosphoribosylaminoimidazole synthetase; phosphoribosylaminoimidazolesynthase; phosphoribosylformylglycinamidine cyclo-ligase): ATP + 5'-Phosphoribosylformylglycinamidine = ADP + Phosphate + H+ + AIR
- ModelSEED rxn32851 (Phosphoribosylformylglycinamidine cyclo-ligase; 2-(Formamido)-N1-(5-phosphoribosyl)acetamidine cyclo-ligase; 2-(Formamido)-N1-(5-phosphoribosyl)acetamidine cyclo-ligase (ADP-forming); 2-(formamido)-1-N-(5-phosphoribosyl)acetamidine cyclo-ligase (ADP-forming); 2-(formamido)-N1-(5-phosphoribosyl)acetamidine cyclo-ligase (ADP-forming); 5'-aminoimidazole ribonucleotide synthetase; AIR synthetase; phosphoribosyl-aminoimidazole synthetase; phosphoribosylaminoimidazole synthase; phosphoribosylaminoimidazole synthetase; phosphoribosylaminoimidazolesynthase; phosphoribosylformylglycinamidine cyclo-ligase; rxn163_m): ATP + 5'-Phosphoribosylformylglycinamidine = ADP + Phosphate + H+ + AIR
